# C5a-C6a:C1b+*-*+O6a:C8y+O5a-C8y+O6a
KEGG reaction class RC00415 (atom-type changes at the reaction centre, the different atoms and the matched atoms)

[Substrate-product pairs]
- Anthranilate / L-Kynurenine
- 4-Hydroxybenzoate / 4-Hydroxyphenacyl alcohol
- 3-Hydroxyanthranilate / 3-Hydroxy-L-kynurenine
- L-Formylkynurenine / Formylanthranilate

[Reactions]
- L-Kynurenine + H2O <=> Anthranilate + L-Alanine (R00987)
- 4-Hydroxyphenacyl alcohol + Oxygen <=> 4-Hydroxybenzoate + Formate (R01305)
- 3-Hydroxy-L-kynurenine + H2O <=> 3-Hydroxyanthranilate + L-Alanine (R02668)
- L-Formylkynurenine + H2O <=> Formylanthranilate + L-Alanine (R03936)

[Pathways]
- Bisphenol degradation (rn00363)
- Tryptophan metabolism (rn00380)
- Metabolic pathways (rn01100)
- Microbial metabolism in diverse environments (rn01120)
- Biosynthesis of cofactors (rn01240)

[Orthologs]
- kynureninase [EC:3.7.1.3] (K01556)
- 2,4'-dihydroxyacetophenone dioxygenase [EC:1.13.11.41] (K05913)
